NagR regulon
Bifidobacterium longum NCC2705, RegPrecise 3

Biological process: Lacto-N-biose utilization; Galacto-N-biose utilization
Effector: N-acetylglucosamine-6-phosphate
Regulator family: ROK
Regulator locus tag: BL1342
Regulog: NagR - Bifidobacteriaceae
Regulator type: Transcription factor
Size: 11 genes in 4 operons
Method: comparative genomics reconstruction; positions are relative to the first gene's start codon

Regulated operons:
- nagB-nagA. Sites: AACTGTTATGAAACTTCACTAAT at -251 (score 5.3); AATTGTTAGTATCATTAACAAAT at -169 (score 6.5). Genes: nagB (BL1343): Glucosamine-6-phosphate deaminase (EC 3.5.99.6); nagA (BL1344): N-acetylglucosamine-6-phosphate deacetylase (EC 3.5.1.25).
- lnbA-lnbB-lnbC-lnpA-nahK-galT2-galE2. Site: AATTGTTAGCTAAGTTGACAATA at -95 (score 5.2). Genes: lnbA (BL1638): Predicted galacto-N-biose-/lacto-N-biose ABC transporter, substrate-binding protein; lnbB (BL1639): Predicted galacto-N-biose-/lacto-N-biose ABC transporter, permease component 1; lnbC (BL1640): Predicted galacto-N-biose-/lacto-N-biose ABC transporter, permease component 2; lnpA (BL1641): 1,3-beta-galactosyl-N-acetylhexosamine phosphorylase (EC:2.4.1.211); nahK (BL1642): N-acetylhexosamine 1-kinase (EC:2.7.1.162); galT2 (BL1643): UDP-glucose--hexose-1-phosphate uridylyltransferase (EC:2.7.7.12); galE2 (BL1644): UDP-glucose 4-epimerase (EC 5.1.3.2).
- nagR. Sites: ATTTGTTAATGATACTAACAATT at -191 (score 6.5); ATTAGTGAAGTTTCATAACAGTT at -109 (score 5.3). Genes: nagR (BL1342): Transciptional regulator of lacto-N-biose and galacto-N-biose utilization, ROK family.
- nagK. Site: ATTTGTTAAGATGGTTGTCAATA at -78 (score 5.1). Genes: nagK (BL1341): Predicted N-acetyl-glucosamine kinase, ROK family (EC 2.7.1.59).
